Phenylacetone (cpd11192) in ModelSEED biochemistry

formula C9H10O, charge 0, mass 134.0; SMILES CC(=O)Cc1ccccc1; InChIKey QCCDLTOVEPVEJK-UHFFFAOYSA-N

Synonyms: 1-Phenyl-2-propanone; 1-phenylpropan-2-one; 3-Phenyl-2-propanone; Benzyl methyl ketone; Methyl benzyl ketone; Phenyl-2-propanone; Phenylmethyl methyl ketone; phenyl acetone

KEGG C15512; MetaCyc CPD-7233; ChEBI 52052

Formed in:
- (Z)-methyl(oxido)(1-phenylpropan-2-ylidene)azanium => Phenylacetone (rxn45748)
Consumed in:
- NADPH + O2 + H+ + Phenylacetone => H2O + NADP + benzylacetate (rxn04980, EC 1.14.13.92)
- O2 + H+ + Phenylacetone + NADH-P-OR-NOP <=> H2O + benzylacetate + NAD-P-OR-NOP (rxn17108, EC 1.14.13.92)
- NADH + O2 + H+ + Phenylacetone => H2O + NAD + benzylacetate (rxn35626, EC 1.14.13.92)